hrh1 (ZFIN:ZDB-GENE-070531-3)
Organism: Danio rerio
Type: Gene Ontology causal activity model

Annotated activities:
- hrh1 has histamine receptor activity [direct assay: PMID 17266939]